Relations of Homo sapiens FGFR4 in Comparative Toxicogenomics Database, through Pathway Commons
Pathway Commons computed the links between genes from records about chemicals. Many just mean that two genes share a chemical or a treatment in the cited papers.

FGFR4 catalyses a step that follows the step catalysed by ABCA1 [PMID 15750181, 15983222, 20655299, 22022523]; ABCG5 [PMID 15696852, 15750181]; ABCG8 [PMID 15696852, 15750181]; AGER [PMID 15750181, 20372816]; APOA1 [PMID 15750181, 15983222, 19797938, 23041272, 25204422]; CAV3 [PMID 15750181, 19221014]; CETP [PMID 15750181]; CYP7A1 [PMID 15750181, 30709899]; DHCR24 [PMID 15750181, 23042211]; DHCR7 [PMID 15750181, 16446309]; FGF19 [PMID 15750181, 30996006]; HMGCR [PMID 15750181]; IRS1 [PMID 10591678, 15750181]; LDLR [PMID 12477733, 15750181, 16477808]; MIR125A [PMID 15750181, 33952798]; MSR1 [PMID 15750181, 20372816]; MVK [PMID 12477733, 15750181]; NR1H4 [PMID 15750181, 30996006]; PLD2 [PMID 15750181, 16118212]; PON1 [PMID 15750181, 16229851, 16331452]; PPARG [PMID 12044893, 15750181, 16946405, 20372816]; SRC [PMID 15750181, 30996006]; SREBF2 [PMID 15750181, 16946405, 28057006, 33677747]; UBE2I [PMID 15750181, 33677747]; VDR [PMID 15750181, 25498546].
FGFR4 catalyses a step that precedes the step catalysed by ABCB11 [PMID 15696852, 15750181, 15826951, 15841457, 21056966]; SLC10A1 [PMID 15750181, 15841457]; SLCO1B1 [PMID 15750181, 15841457]; SLCO1B3 [PMID 15750181, 15841457].
FGFR4 changes the state of IL6 [PMID 15750181, 21127259, 31195089]; PTK2 [PMID 15750181, 21127259].
FGFR4 controls consumption of cholesterol [PMID 15750181].
FGFR4 has its expression controlled by NOG [PMID 27188386]; PPARA [PMID 19710929].
FGFR4 has its state changed by FGF1 [PMID 1374684, 1379698, 1381348, 1656221, 2466336, 2833705 and 125 more]; HPSE [PMID 11278860, 17121850].
FGFR4 is affected by (+)-catechin [PMID 24763279]; 2,3,7,8-tetrachlorodibenzodioxine [PMID 21570461, 22298810, 36370075]; Copper [PMID 30911355, 31162603]; N(alpha)-methyl-L-tryptophan [PMID 31054353]; PD173074 [PMID 15377668, 15709206]; acrylamide [PMID 32763439]; aflatoxin B1 [PMID 20106945, 27153756]; all-trans-retinoic acid [PMID 7680553]; benzo[a]pyrene [PMID 19770486, 20106945, 21632981, 27901495, 32234424, 34015484]; bisphenol A [PMID 30903817]; cadmium atom [PMID 35301059]; caffeine [PMID 35688186]; chelator [PMID 30911355, 31162603]; cisplatin [PMID 27392435]; copper(II) sulfate [PMID 19549813]; coumarin [PMID 35688186]; cyclosporin A [PMID 19770486, 20106945, 21632981, 25562108]; dorsomorphin [PMID 27188386]; heparan sulfate; heparin [PMID 10525310, 10736564]; hydrogen peroxide [PMID 31162603]; lead(0) [PMID 31636367]; niclosamide [PMID 36318118]; obeticholic acid [PMID 27939613]; oligosaccharide.
FGFR4 is affected by perfluorooctanoic acid [PMID 26879310]; phenylmercury acetate [PMID 26272509, 27188386]; pirinixic acid [PMID 19710929]; ponatinib [PMID 19878872, 21561767, 22238366]; quercetin [PMID 21632981]; silicon dioxide [PMID 25895662]; silver molecular entity [PMID 29703973]; sodium arsenite [PMID 12377979]; sulindac sulfide [PMID 16184548]; testosterone [PMID 33359661]; valproic acid [PMID 28001369]; zoledronic acid [PMID 24714768].
FGFR4 is in a complex with FGF19 [PMID 15689573, 17627937].